Dynein heavy chain
Organism: Homo sapiens
Source: UniProt family, family

Members (16):
- DNAH1, DNAH10, DNAH11, DNAH12, DNAH14, DNAH17, DNAH2, DNAH3, DNAH5, DNAH6, DNAH7, DNAH8, DNAH9, DNHD1, DYNC1H1, DYNC2H1